Caption: Overview of PI3K/AKT/mTOR signalling pathway. AKT, protein kinase B; mTORC1, mammalian target of rapamycin complex 1; mTORC2, mammalian target of rapamycin complex 2; PI3K, phosphatidylinositol 3-kinase; PDK1, phosphoinositide-dependent protein kinase 1; PIP2, phosphatidylinositol 4,5-diphosphate; PIP3, phosphatidylinositol 3,4,5-triphosphate; PTEN, phosphatase and tensin homologue; RTK, receptor tyrosine kinase.
Paper: Molecular target: pan-AKT in gastric cancer. Byung Woog Kang, et al. ESMO Open. 2020;5(5):e000728. PMC7511610, Figure 1
Pathway figure: PI3K/AKT/mTOR signalling pathway
